Reaction: PMF (MNXM01) [side 1] + Amylopectin (MNXM733405) [side 1] = PMF (MNXM01) [side 2] + Amylopectin (MNXM733405) [side 2]
Mass and charge balanced. Transport between compartments.
Compounds:
- PMF (MNXM01; mnx:PMF), H, charge 1, SMILES [H+]
- Amylopectin (MNXM733405; sabiorkM:5041), C30H52O26, charge 0, SMILES OC[C@H]1O[C@H](O[C@H]2[C@H](O)[C@@H](O)[C@@H](OC[C@H]3O[C@H](O[C@H]4[C@H](O)[C@@H](O)[C@@H](O)O[C@@H]4CO)[C@H](O)[C@@H](O)[C@@H]3O[C@H]3O[C@H](CO)[C@@H](O)[C@H](O)[C@H]3O)O[C@@H]2CO)[C@H](O)[C@@H](O)[C@@H]1O

The same reaction in each source database:
- ModelSEED: H+ [outside] + Amylopectin [outside] = H+ [inside] + Amylopectin [inside]

Names: TRANS-RXNAVI-26524.ce.brachyexp.CPD-7043_CPD-7043

Source identifiers: ModelSEED rxn29592
MetaNetX MNXR178878
